Wnt Signaling as a Therapeutic Target for Bone Diseases
Wnt Signaling as a Therapeutic Target for Bone Diseases. Luke H. Hoeppner, et al. Expert Opin Ther Targets. ;13(4):485-496. PMC3023986, F2

A) The “canonical pathway” is stimulated when Wnts bind to Frizzled (Fzd) receptors and low-density lipoprotein receptor-related protein (Lrp)5/6 co-receptors (center). This activates Disheveled (Dsh), which inhibits a cytoplasmic complex composed of glycogen synthase kinase (GSK)3β, Axin, and adenomatous polyposis coli (APC). Cytoplasmic β-catenin levels rise and some β-catenin translocates to the nucleus where it associates with T-cell factor (Tcf)/lymphoid enhancer-binding factor (Lef) transcription factors to regulate gene expression. During non-canonical Wnt signaling (right side of the figure), Wnts bind a Fzd receptor, but the downstream signaling events do not involve GSK3β or β-catenin. Two non-canonical Wnt signaling cascades that have been identified are: 1) Wnt/calcium signaling increases intracellular Ca2+ levels and activates protein kinase C and calcium/calmodulin-dependent kinase; and 2) The Wnt/planar cell polarity pathway that signals through Rho/Rac GTPases and c-Jun N-terminal kinase (JNK) to modulate cytoskeletal elements and gene expression. Wnts also bind to receptor tyrosine kinases receptor-like tyrosine (Ryk) and receptor tyrosine kinase-like orphan receptor 2 (Ror2) to activate oncogene (Src) and JNK signaling, respectively (left side of figure). B) Secreted frizzled-related proteins (Sfrps) antagonize canonical Wnt signaling by binding the ligands and preventing their association with Fzd receptors. In the absence of Wnt signaling, GSK3β phosphorylates (asterisks) β-catenin, which marks it for ubiquitination and degradation by the proteosome. C) Dickkoph (Dkk1) suppresses Wnt signaling by forming a ternary complex with Lrp5/6 and Kremen (Krm)1/2. Sclerostin (Scl) also binds to Lrp5/6, but not Krm1/2, to antagonize canonical Wnt signaling.

Text mining of the figure suggests these Homo sapiens genes: LRP5, LRP6, RYK, ROR2, APC, CTNNB1, SRC, LEF1, SFRP1, DKK1, TEF
Text mining of the figure suggests these Mus musculus genes: Lrp5, Lrp6, Ryk, Ror2, Apc, Ctnnb1, Src, Lef1, Sfrp1, Dkk1, Tef
